OVOL1 (ovo like transcriptional repressor 1)
Homo sapiens, CollecTRI

Content: signed transcription factor to target gene interactions collected from curated and text-mined resources

Repressed targets (3):
- MYC (MYC proto-oncogene, bHLH transcription factor): ExTRI, NTNU curated; PMID 16636146
- OVOL1 (ovo like transcriptional repressor 1): ExTRI, GOA; PMID 17311813
- OVOL2 (ovo like zinc finger 2): ExTRI, NTNU curated; PMID 17049212

Targets with no sign in the literature, counted as activated by default (7):
- CDH2 (cadherin 2): ExTRI; PMID 20463035
- CHUK (component of inhibitor of nuclear factor kappa B kinase complex): ExTRI; PMID 18268325
- GADD45A (growth arrest and DNA damage inducible alpha): ExTRI; PMID 16908841
- GADD45B (growth arrest and DNA damage inducible beta): ExTRI; PMID 16908841
- ID2 (inhibitor of DNA binding 2): ExTRI; PMID 15716349
- LEMD3 (LEM domain containing 3): ExTRI; PMID 16908841
- SGK1 (serum/glucocorticoid regulated kinase 1): ExTRI; PMID 16908841
